Organism: Gallus gallus (Chicken)

Member: Steroidogenic acute regulatory protein, mitochondrial, gene STAR, UniProt Q9DG09
  cholesterol(in) = cholesterol(out) [RHEA:39747]
  Location: Mitochondrion outer membrane. Mitochondrion matrix
  Function: Plays a key role in steroid hormone synthesis by enhancing the metabolism of cholesterol into pregnenolone. Mediates the transfer of cholesterol from the outer mitochondrial membrane to the inner mitochondrial membrane where it is cleaved to pregnenolone (By similarity).
  Evidence for the pathway: by similarity

Pathway: cholesterol metabolism (steroid metabolism) in Gallus gallus (Chicken).
